Type: protein
Organism: Homo sapiens

Curated causal relations that act on it:
- DCAF1 (DDB1- and CUL4-associated factor 1) destabilizes [this protein] by binding.
  Evidence (PMID 22570418; Homo sapiens, HeLa cell): By screening the known DDB1 interacting proteins, we discovered that VprBP is the substrate recognition subunit that targets [this protein] for degradation. Hence, these results establish that Cul4-DDB1-VprBP ubiquitin ligase mediates the stress-induced proteolysis of replication factor, [this protein].
- Cullin4-RBX1-DDB1 (complex: RBX1, CUL4A, DDB1, CRBN) destabilizes [this protein] by polyubiquitination.
  Evidence (PMID 22570418; Homo sapiens, HeLa cell): By screening the known DDB1 interacting proteins, we discovered that VprBP is the substrate recognition subunit that targets [this protein] for degradation. Hence, these results establish that Cul4-DDB1-VprBP ubiquitin ligase mediates the stress-induced proteolysis of replication factor, [this protein].

Regulated entity: MCM10
Identifier: Q7L590
Protein name: Protein MCM10 homolog